vacuolar protein sorting-associated protein 33A
KEGG ortholog K20182
Symbol: VPS33A

[Pathways]
- Autophagy - yeast (map04138)
- Autophagy - animal (map04140)
- Lysosome (map04142)
- Phagosome (map04145)
- Efferocytosis (map04148)
- Salmonella infection (map05132)

[Diseases]
- Mucopolysaccharidosis-plus syndrome (H02205)

[Functional classification]
- KEGG Orthology (KO) > Brite Hierarchies > Protein families: genetic information processing > Membrane trafficking
- Membrane trafficking > Endosome - Lysosome transport > Tethering complex > CORVET complex
- Membrane trafficking > Endosome - Lysosome transport > Tethering complex > Hops complex

[Genes in model organisms]
- Homo sapiens (human): VPS33A
- Mus musculus (house mouse): Vps33a
- Drosophila melanogaster (fruit fly): car
- Caenorhabditis elegans (nematode): vps-33.1
- Saccharomyces cerevisiae (budding yeast): VPS33
- Arabidopsis thaliana (thale cress): ATVPS33
- Rattus norvegicus (rat): Vps33a
- Danio rerio (zebrafish): vps33a
- Schizosaccharomyces pombe (fission yeast): vps33
- Oryza sativa japonica (Japanese rice): 4335201

[Cross-references]
- COG: COG5158
- GO: 0030897 0033263

[References]
- Kim BY et al. Molecular characterization of mammalian homologues of class C Vps proteins that interact with syntaxin-7. J Biol Chem 276:29393-402 (2001) doi:10.1074/jbc.M101778200
- Stroupe C et al. Purification of active HOPS complex reveals its affinities for phosphoinositides and the SNARE Vam7p. EMBO J 25:1579-89 (2006) doi:10.1038/sj.emboj.7601051
